Pathway figure: Cell cycle KEGG pathway diagram reflecting the enriched hub genes
Paper: Dysregulated expression of cell cycle regulators CDC20, PLK1, BUB1, CDC45, CDCA5 in pancreatic ductal adenocarcinoma. Maryam Naeem, et al. Sci Rep. 2026;16(NA). PMC13002898, F6
Possible Homo sapiens genes, matched automatically to the figure's text: ATRX, NIPBL, SMC3, RAD21, MAU2, STAG2, STAG1, WAPL, SMAD4, MPL, MPI, TRIP13, MAL, BUB3, PCNA, CDK2, CDK7, TICRR, MTBP, CD6, E2F1, CD7

Caption: The Cell cycle KEGG pathway diagram reflecting the enriched hub genes. The genes highlighted with red color are the cell cycle-specific key hub genes, including CDC20, PLK1, BUB1, CDC45, and Sororin (CDCA5)38
